AT4G17550, glycerol-3-phosphate permease 4 (Arabidopsis thaliana)

Lipid-related gene in the LIPID MAPS Proteome Database (LMP011200). Gene ID 827470. UniProt O23596.

Synonyms: DL4810C; FCAALL.41
Alternate names: glycerol-3-phosphate permease 4